TYR: pathway-derived functional interactions
Reactome functional interaction network. Organism: Homo sapiens.

TYR is acted on by [activation] OCA2, SLC45A2.
TYR is acted on by [expression control] TP53.